# COMMD9
Organism: Homo sapiens
Identifier: Q9P000
Protein name: COMM domain-containing protein 9

Regulation collected from pathway and interaction resources:
Binding partners, no direction known: CCDC22 [HINT, IntAct; PMID 23563313, 26496610, 33961781, 35271311, 37172566, 38459129]; CCDC93 [HINT, IntAct; PMID 25355947, 26496610, 35271311, 37172566, 38459129]; COMMD6 [HINT, HuRI, IntAct; PMID 33961781, 35271311, 37172566, 38459129, 32296183]

Intercellular roles and location: ecm, extracellular, intracellular